silodosin
organism not stated, Comparative Toxicogenomics Database, MeSH C095285

Interactions in context:
- silodosin binds to and results in decreased activity of ADRA1A protein (PMID 20126606)
